Pathway figure: Combined etiopathogenesis of spina bifida (Shh: sonic hedgehog, Wnt: Wnt ligand in Wnt/B catenin signaling pathway, BMP: bone morphogenic protein, IGF: insulin-like growth hormone, and W: weeks) []
Paper: Periconceptional Folate Deficiency and Implications in Neural Tube Defects. J. Safi, et al. J Pregnancy. 2012;2012:295083. PMC3415073, F2
Automatic matches of the figure's words to Homo sapiens gene names (unchecked): FGF20, FGF21, WNT7A, FGF12, WNT6, BMP8B, FGF13, WNT16, WNT4, FGF10, FGF14, WNT3A, FGF9, GDF1, WNT5A, GDF5, FGF11, GDF7, WNT3, WNT9A, WNT2, WNT1, BMP6, WNT2B, FGF6, WNT7B, BMP5, WNT10A, WNT5B, FGF8, BMP4, BMP2, WNT8A, FGF22, BMP7, WNT9B, FGF16, FGF19, FGF7, BMP1, BMP15, FGF18, SHH, FGF5, FGF4, FGF23, WNT11, BMP3, WNT10B, GDF3, FGF17, WNT8B, GDF6, FGF3, BMP8A, GDF2, FGF2, BMP10, FGF1

Caption: Combined etiopathogenesis of spina bifida (Shh: sonic hedgehog, Wnt: Wnt ligand in Wnt/β catenin signaling pathway, BMP: bone morphogenic protein, IGF: insulin-like growth hormone, and W: weeks) [].
